Organism: Homo sapiens

Steps (the source gives no order):

1. BRWD1 binds SMARCA4
Inputs: SMARCA4 + BRWD1
Outputs: WDR9:BRG1
Location: nucleoplasm
BRWD1 (WDR9) is a nuclear protein with eight WD repeats at the N-terminus and 2 centrally located bromodomains. BRWD1 is thought to be involved in chromatin remodelling and transcriptional regulation. BRWD1 binds to Transcription activator BRG1 (SMARCA4 or BRG1), a component of the SWI/SNF complex(Huang et al. 2003). Similar to BRWD1 (Mandal et al. 2015), SMARCA4 is also implicated in B-cell development (Choi et al. 2012, Bossen et al. 2015).
Where:
  WDR9:BRG1 = complex of SMARCA4, BRWD1
References, PMID: 25985234, 12889071, 26301565, 22427636
Follows, from another pathway: BRWD1 gene expression is repressed by STAT5

2. BRWD1 binds AcK(9,14,18,79)-p(S10,T11)-histone H3
Inputs: AcK(9,14,18,79)-p(S10,T11)-histone H3 + BRWD1
Outputs: BRWD1:AcK(9,14,18,79)-p(S10,T11)-histone H3
Location: nucleoplasm
Human Bromodomain and WD repeat-containing protein 1 (BRWD1) binds to histone H3 acetylated at lysine residues K9, K14, K18 and K79 and phosphorylated at serine residue S10 and threonine residue T11 in various combinations in vitro (Filippakopoulos et al. 2012). In mouse, it was confirmed that BRWD1 interacts with histone H3 acetylated at lysine residues K9 and K14, and phosphorylated at serine residue S10 (Mandal et al. 2015). Please note that the listed amino acid residues in mature histone H3 match nascent histone H3 residues K10, K15, K19, K80, S11 and T12, respectively. Amino acid positions in Reactome annotations of modified residues and Reactome systematic names correspond to positions in the nascent protein UniProt sequence.
Where:
  AcK(9,14,18,79)-p(S10,T11)-histone H3 = any of AcK9,14-p-S10-histone H3, AcK14,18,79-p-S10,T11-histone H3, AcK14,18,79-p-S10-histone H3, AcK14,18,79-p-T11-histone H3, AcK14,18-p-S10,T11-histone H3, AcK14,18-p-S10-histone H3, AcK14,18-p-T11-histone H3, AcK9,14,18,79-p-S10,T11-histone H3, AcK9,14,18-p-S10,T11-histone H3
  AcK9,14-p-S10-histone H3 = any of AcK9,14-p-S10-HIST1H3A (H3C1), AcK9,14-p-S10-HIST2H3A (H3C15)
  AcK9,14-p-S10-HIST1H3A (H3C1): with N6-acetyl-L-lysine at 10, N6-acetyl-L-lysine at 15, O-phospho-L-serine at 11
  AcK9,14-p-S10-HIST2H3A (H3C15): with N6-acetyl-L-lysine at 10, N6-acetyl-L-lysine at 15, O-phospho-L-serine at 11
  AcK14,18,79-p-S10,T11-histone H3 = any of AcK14,18,79-p-S10,T11-HIST1H3A (H3C1), AcK14,18,79-p-S10,T11-HIST2H3A (H3C15)
  AcK14,18,79-p-S10,T11-HIST1H3A (H3C1): with N6-acetyl-L-lysine at 15, N6-acetyl-L-lysine at 19, N6-acetyl-L-lysine at 80, O-phospho-L-serine at 11, O-phospho-L-threonine at 12
  AcK14,18,79-p-S10,T11-HIST2H3A (H3C15): with N6-acetyl-L-lysine at 15, N6-acetyl-L-lysine at 19, N6-acetyl-L-lysine at 80, O-phospho-L-serine at 11, O-phospho-L-threonine at 12
  AcK14,18,79-p-S10-histone H3 = any of AcK14,18,79-p-S10-HIST1H3A (H3C1), AcK14,18,79-p-S10-HIST2H3A (H3C15)
  AcK14,18,79-p-S10-HIST1H3A (H3C1): with N6-acetyl-L-lysine at 15, N6-acetyl-L-lysine at 19, N6-acetyl-L-lysine at 80, O-phospho-L-serine at 11
  AcK14,18,79-p-S10-HIST2H3A (H3C15): with N6-acetyl-L-lysine at 15, N6-acetyl-L-lysine at 19, N6-acetyl-L-lysine at 80, O-phospho-L-serine at 11
  AcK14,18,79-p-T11-histone H3 = any of AcK14,18,79-p-T11-HIST1H3A (H3C1), AcK14,18,79-p-T11-HIST2H3A (H3C15)
  AcK14,18,79-p-T11-HIST1H3A (H3C1): with N6-acetyl-L-lysine at 15, N6-acetyl-L-lysine at 19, N6-acetyl-L-lysine at 80, O-phospho-L-threonine at 12
  AcK14,18,79-p-T11-HIST2H3A (H3C15): with N6-acetyl-L-lysine at 15, N6-acetyl-L-lysine at 19, N6-acetyl-L-lysine at 80, O-phospho-L-threonine at 12
  AcK14,18-p-S10,T11-histone H3 = any of AcK14,18-p-S10,T11-HIST1H3A (H3C1), AcK14,18-p-S10,T11-HIST2H3A (H3C15)
  AcK14,18-p-S10,T11-HIST1H3A (H3C1): with N6-acetyl-L-lysine at 15, N6-acetyl-L-lysine at 19, O-phospho-L-serine at 11, O-phospho-L-threonine at 12
  AcK14,18-p-S10,T11-HIST2H3A (H3C15): with N6-acetyl-L-lysine at 15, N6-acetyl-L-lysine at 19, O-phospho-L-serine at 11, O-phospho-L-threonine at 12
  AcK14,18-p-S10-histone H3 = any of AcK14,18-p-S10-HIST1H3A (H3C1), AcK14,18-p-S10-HIST2H3A (H3C15)
  AcK14,18-p-S10-HIST1H3A (H3C1): with N6-acetyl-L-lysine at 15, N6-acetyl-L-lysine at 19, O-phospho-L-serine at 11
  AcK14,18-p-S10-HIST2H3A (H3C15): with N6-acetyl-L-lysine at 15, N6-acetyl-L-lysine at 19, O-phospho-L-serine at 11
  AcK14,18-p-T11-histone H3 = any of AcK14,18-p-T11-HIST1H3A (H3C1), AcK14,18-p-T11-HIST2H3A (H3C15)
  AcK14,18-p-T11-HIST1H3A (H3C1): with N6-acetyl-L-lysine at 15, N6-acetyl-L-lysine at 19, O-phospho-L-threonine at 12
  AcK14,18-p-T11-HIST2H3A (H3C15): with N6-acetyl-L-lysine at 15, N6-acetyl-L-lysine at 19, O-phospho-L-threonine at 12
  AcK9,14,18,79-p-S10,T11-histone H3 = any of AcK9,14,18,79-p-S10,T11-HIST1H3A (H3C1), AcK9,14,18,79-p-S10,T11-HIST2H3A (H3C15)
  AcK9,14,18,79-p-S10,T11-HIST1H3A (H3C1): with N6-acetyl-L-lysine at 10, N6-acetyl-L-lysine at 15, N6-acetyl-L-lysine at 19, N6-acetyl-L-lysine at 80, O-phospho-L-serine at 11, O-phospho-L-threonine at 12
  AcK9,14,18,79-p-S10,T11-HIST2H3A (H3C15): with N6-acetyl-L-lysine at 10, N6-acetyl-L-lysine at 15, N6-acetyl-L-lysine at 19, N6-acetyl-L-lysine at 80, O-phospho-L-serine at 11, O-phospho-L-threonine at 12
  AcK9,14,18-p-S10,T11-histone H3 = any of AcK9,14,18-p-S10,T11-HIST1H3A (H3C1), AcK9,14,18-p-S10,T11-HIST2H3A (H3C15)
  AcK9,14,18-p-S10,T11-HIST1H3A (H3C1): with N6-acetyl-L-lysine at 10, N6-acetyl-L-lysine at 15, N6-acetyl-L-lysine at 19, O-phospho-L-serine at 11, O-phospho-L-threonine at 12
  AcK9,14,18-p-S10,T11-HIST2H3A (H3C15): with N6-acetyl-L-lysine at 10, N6-acetyl-L-lysine at 15, N6-acetyl-L-lysine at 19, O-phospho-L-serine at 11, O-phospho-L-threonine at 12
  BRWD1:AcK(9,14,18,79)-p(S10,T11)-histone H3 = complex of AcK(9,14,18,79)-p(S10,T11)-histone H3, BRWD1
References, PMID: 22464331, 26301565
Follows, from another pathway: BRWD1 gene expression is repressed by STAT5
Leads on, in another pathway, to: RAG1:RAG2 recombinase binds immunoglobulin kappa locus in a BRWD1-dependent manner

3. Protein citrullination
Inputs: H2O + Protein-L-arginine
Outputs: Protein-L-citrulline + NH3
Location: cytosol
Catalyst: PADIs:Ca2+, protein-arginine deiminase activity (EC 3.5.3.15)
Methylation of histones by protein arginine methyltransferases (PRMTs), in general, is required for mammalian development and plays an important and dynamic role in gene regulation. Protein-arginine deiminases (PADIs) catalyse the deimination of L-arginine residues (L-Arg) in proteins to L-citrulline (L-Cit), thus playing a role in the regulation of development (Guerrin et al. 2003, Ishigami et al. 2002, Kanno et al. 2000, Wang et al. 2004, Nakayama-Hamada et al. 2005, Chavanas et al. 2004).
Where:
  PADIs:Ca2+ = complex of Ca2+, PADIs
  PADIs = any of PADI1, PADI2, PADI3, PADI4, PADI6
References, PMID: 15345777, 12416996, 12392711, 11069618, 15629448, 15087120

4. PADI4 deiminates Histones
Inputs: MeR3-replicative histone H3, MeR9-replicative histone H3, MeR18-replicative histone H3, Me27-replicatve histone H3 + H2O
Outputs: Cit3-replicative histone H3, Cit9-replicative histone H3, Cit18-replicative histone H3, Cit27-replicative histone H3 + NH3
Location: nucleoplasm
Catalyst: PADI4,(PADI1,PADI2,PADI3, PADI6), protein-arginine deiminase activity (EC 3.5.3.15)
Peptidyl arginine deiminase (PADI) 4, PADI2 and PADI3 are able to convert peptidyl arginine to peptidyl citrulline. The guanidino group of arginine is hydrolyzed, yielding a ureido group and ammonia. This deimination (citrullination) mechanism is proposed as an alternative pathway for the reversal of arginine methylation (Cuthbert et al. 2004, Wang et al. 2004), whereby the methyl group was removed from a monomethylarginine residue by conversion of the residue to citrulline, releasing methylamine instead of ammonia. PADI4 was reported to specifically deiminate methylated arginine residues 3, 9, 18, and 27 in Histone H3, preventing arginine methylation by CARM1 (Cuthbert et al. 2004). Deimination may stabilize interactions between Histone H2A and H2B (Shimoyama et al. 2010).
Dysregulation of PADI activity is associated with a range of diseases, including rheumatoid arthritis (RA), multiple sclerosis, ulcerative colitis, neural degeneration, COPD, and cancer (Lange et al. 2011, McElwee et al. 2012).
Where:
  MeR3-replicative histone H3, MeR9-replicative histone H3, MeR18-replicative histone H3, Me27-replicatve histone H3 = any of MeR3-histone H3, MeR9-histone H3, MeR18-histone H3, MeR27-replicative histone H3
  MeR3-histone H3 = any of Histone H3a (H3C1) {omega-N-methyl-L-arginine at 3}, MeR3-HIST2H3A (H3C15)
  MeR3-HIST2H3A (H3C15): with omega-N-methyl-L-arginine at 3
  MeR9-histone H3 = any of Histone H3a (H3C1) {omega-N-methyl-L-arginine at 9}, MeR9-HIST2H3A (H3C15)
  MeR9-HIST2H3A (H3C15): with omega-N-methyl-L-arginine at 9
  MeR18-histone H3 = any of Histone H3a (H3C1) {omega-N-methyl-L-arginine at 18}, MeR18-HIST2H3A (H3C15)
  MeR18-HIST2H3A (H3C15): with omega-N-methyl-L-arginine at 18
  MeR27-replicative histone H3 = any of Histone H3a (H3C1) {omega-N-methyl-L-arginine at 27}, MeR27-HIST2H3A (H3C15)
  MeR27-HIST2H3A (H3C15): with omega-N-methyl-L-arginine at 27
  Cit3-replicative histone H3, Cit9-replicative histone H3, Cit18-replicative histone H3, Cit27-replicative histone H3 = any of Cit3-replicative histone H3, Cit9-replicative histone H3, Cit18-replicative histone H3, Cit27-replicative histone H3
  Cit3-replicative histone H3 = any of Histone H3a (H3C1) {L-citrulline at 3}, HIST2H3C (H3C15) {L-citrulline at 3}
  Cit9-replicative histone H3 = any of Histone H3a (H3C1) {L-citrulline at 9}, HIST2H3C (H3C15) {L-citrulline at 9}
  Cit18-replicative histone H3 = any of Histone H3a (H3C1) {L-citrulline at 18}, HIST2H3C (H3C15) {L-citrulline at 18}
  Cit27-replicative histone H3 = any of Histone H3a (H3C1) {L-citrulline at 27}, HIST2H3C (H3C15) {L-citrulline at 27}
  PADI4,(PADI1,PADI2,PADI3, PADI6) = any of PADI4, PADI1, PADI2, PADI3, PADI6
References, PMID: 15345777, 21539830, 17303166, 15339660, 20648673, 23110523

Members (sub-pathways included) (238): ACTB, ACTL6A, ACTL6B, AEBP2, ARID1A, ARID1B, ARID2, ARID4A, ARID4B, ARID5B, ASH1L, ASH2L, ATF2, ATF7IP, ATXN7, ATXN7L3, BRD1, BRD8, BRMS1, BRPF1, BRPF3, BRWD1, CARM1, CCND1, CDK4, CHD3, CHD4, CLOCK, COPRS, CREBBP, DMAP1, DNMT3A, DOT1L, DPY30, DR1, EED, EHMT1, EHMT2, ELP1, ELP2, ELP3, ELP4, ELP5, ELP6, ENY2, EP300, EP400, EPC1, EZH2, GATAD2A, GATAD2B, GPS2, H2AB1, H2AC1, H2AC11, H2AC12, H2AC14, H2AC18, H2AC20, H2AC21, H2AC25, H2AC4, H2AC6, H2AC7, H2AJ, H2AX, H2AZ2, H2BC1, H2BC11, H2BC12, H2BC13, H2BC14, H2BC15, H2BC17, H2BC18, H2BC21, H2BC26, H2BC3, H2BC4, H2BC5, H2BC9, H3C1, H3C15, H4C1, HAT1, HCFC1, HDAC1, HDAC10, HDAC2, HDAC3, HDAC8, HMG20B, ING3, ING4, ING5, JADE1, JADE2, JADE3, JAK2, JMJD6, KANSL1, KANSL2, KANSL3, KAT14, KAT2A, KAT2B, KAT5, KAT6A, KAT6B, KAT7, KAT8, KDM1A, KDM1B, KDM2A, KDM2B, KDM3A, KDM3B, KDM4A, KDM4B, KDM4C, KDM4D, KDM5A, KDM5B, KDM5C, KDM5D, KDM6A, KDM6B, KDM7A, KMT2A, KMT2B, KMT2C, KMT2D, KMT5A, KMT5B, KMT5C, MBD3, MBIP, MCRS1, MEAF6, MECOM, MORF4L1, MORF4L2, MRGBP, MSL1, MSL2, MSL3, MTA1, MTA2, MTA3, NCOA1, NCOA2, NCOR1, NCOR2, NFKB1, NFKB2, NSD1, NSD2, NSD3, OGT, PADI1, PADI2, PADI3, PADI4, PADI6, PAX3, PBRM1, PHF2, PHF20, PHF21A, PHF8, PRDM16, PRDM9, PRMT1, PRMT3, PRMT5, PRMT6, PRMT7, RBBP4, RBBP5, RBBP7, RCOR1, RELA, REST, RIOX2, RPS2, RUVBL1, RUVBL2, SAP130, SAP18, SAP30, SAP30L, SETD1A, SETD1B, SETD2, SETD3, SETD6, SETD7, SETDB1, SETDB2, SGF29, SMARCA2, SMARCA4, SMARCB1, SMARCC1, SMARCC2, SMARCD1, SMARCD2, SMARCD3, SMARCE1, SMYD2, SMYD3, SUDS3, SUPT20H, SUPT3H, SUPT7L, SUV39H1, SUV39H2, SUZ12, TADA1, TADA2A, TADA2B, TADA3, TAF10, TAF12, TAF5L, TAF6L, TAF9, TBL1X, TBL1XR1, TRRAP, USP22, UTY, VPS72, WDR5, WDR77, YEATS2, YEATS4, ZZZ3

Name of the pathway: Chromatin modifying enzymes
Reactome R-HSA-3247509

Parent pathway: Chromatin organization
Child pathways:
- RMTs methylate histone arginines
- HDACs deacetylate histones
- HDMs demethylate histones
- PKMTs methylate histone lysines
- HATs acetylate histones

Eukaryotic DNA is associated with histone proteins and organized into a complex nucleoprotein structure called chromatin. This structure decreases the accessibility of DNA but also helps to protect it from damage. Access to DNA is achieved by highly regulated local chromatin decondensation.
The 'building block' of chromatin is the nucleosome. This contains ~150 bp of DNA wrapped around a histone octamer which consists of two each of the core histones H2A, H2B, H3 and H4 in a 1.65 left-handed superhelical turn (Luger et al. 1997, Andrews & Luger 2011).
Most organisms have multiple genes encoding the major histone proteins. The replication-dependent genes for the five histone proteins are clustered together in the genome in all metazoans. Human replication-dependent histones occur in a large cluster on chromosome 6 termed HIST1, a smaller cluster HIST2 on chromosome 1q21, and a third small cluster HIST3 on chromosome 1q42 (Marzluff et al. 2002). Histone genes are named systematically according to their cluster and location within the cluster.
The 'major' histone genes are expressed primarily during the S phase of the cell cycle and code for the bulk of cellular histones. Histone variants are usually present as single-copy genes that are not restricted in their expression to S phase, contain introns and are often polyadenylated (Old & Woodland 1984). Some variants have significant differences in primary sequence and distinct biophysical characteristics that are thought to alter the properties of nucleosomes. Others localize to specific regions of the genome. Some variants can exchange with pre-existing major histones during development and differentiation, referred to as replacement histones (Kamakaka & Biggins 2005). These variants can become the predominant species in differentiated cells (Pina & Suau 1987, Wunsch et al. 1991). Histone variants may have specialized functions in regulating chromatin dynamics.
The H2A histone family has the highest sequence divergence and largest number of variants. H2A.Z and H2A.XH2A are considered 'universal variants', found in almost all organisms (Talbert & Henikoff 2010). Variants differ mostly in the C-terminus, including the docking domain, implicated in interactions with the (H3-H4)x2 tetramer within the nucleosome, and in the L1 loop, which is the interaction interface of H2A-H2B dimers (Bonisch & Hake 2012). Canonical H2A proteins are expressed almost exclusively during S-phase. There are several nearly identical variants (Marzluff et al. 2002). No functional specialization of these canonical H2A isoforms has been demonstrated (Bonisch & Hake 2012). Reversible histone modifications such as acetylation and methylation regulate transcription from genomic DNA, defining the 'readability' of genes in specific tissues (Kouzarides 2007, Marmorstein & Trievel 2009, Butler et al. 2012).
N.B. The coordinates of post-translational modifications represented here follow Reactome standardized naming, which includes the UniProt standard practice whereby coordinates refer to the translated protein before any further processing. Histone literature typically refers to coordinates of the protein after the initiating methionine has been removed; therefore the coordinates of post-translated histone residues described here are frequently +1 when compared with the literature. For more information on Reactome's standards for naming pathway events, the molecules that participate in them and representation of post-translational modifications, please refer to Naming Conventions on the Reactome Wiki or Jupe et al. 2014.
References, PMID: 21332355, 3622934, 23002134, 15687254, 6207931, 9305837, 20197778, 22140112, 17320507, 1921519, 22449188, 18722564, 24951798, 12408966